1-tetradecanoylglycerol (cpd40601) in ModelSEED biochemistry

formula C17H34O4, charge 0; SMILES CCCCCCCCCCCCCC(=O)OCC(O)CO; InChIKey DCBSHORRWZKAKO-UHFFFAOYSA-N

Synonyms: 1-monomyristoylglycerol; 1-myristoyl glycerol; 1-myristoylglycerol racemic mixture; 2,3-dihydroxypropyl ester; 2,3-dihydroxypropyl tetradecanoate; rac-1-monomyristoylglycerol; rac-1-tetradecanoyl monoglyceride; rac-glycerol 1-myristate

MetaCyc CPD-16705; ChEBI 75562

Consumed in:
- Oleoyl-CoA + 1-tetradecanoylglycerol <=> CoA + 1-tetradecanoyl-2-(9Z-octadecenoyl)-glycerol (rxn50760)
- H2O + 1-tetradecanoylglycerol => H+ + Glycerol + Myristic acid (rxn51896)